ADGRE1: pathway-derived functional interactions
Reactome functional interaction network. Organism: Homo sapiens.

- ADGRE1 is acted on by [expression control] STAT1.